You are in the Subsystem viewer of the SEED database. The narrow green banner above provides links to genome analysis tools and data. Please use them to see -

I. The “Spreadsheet” Tab: contains a Table where each row represents a genome, each column corresponds to a Functional Role (protein family), and each cell is populated with the gene(s)/protein(s) that implement this Functional Role in each organism. Each gene/protein is identified with a blue number – the Protein-Encoding Gene (PEG) ID - which is linked to an underlying detailed PEG page. The Spreadsheet can be sorted: by taxonomy, by the pattern of PEGs absence/presence, or by gene clustering pattern, or alphabetically by organism. It can also be filtered: pls use "Limit Display" Tab on the “Spreadsheet” page to limit by a specific taxonomic group, OR/AND use column headings to see only genomes with a specific protein family present/absent. Cells highlighted with the same color within the same row (genome) indicate genes that are co-localized on the chromosome.

II. The “Functional Roles” Tab: contains the list of protein families included in this Subsystem, and explains abbreviations used in the heading of the Subsystem Spreadsheet. Note "Subsets" (in the leftmost column), which group some Functional Roles together. Subsets allow to further customize Subsystem Spreadsheet view: to limit it to columns that are included in a selected SubSet, or to collapse isofunctional protein family into a single column for clearity, eic. Use "Limit Display" tab on the “Spreadsheet” page to do this

III. "Variant codes" are assigned to every organism in the Subsystem spreadsheet. They attempt to capture in a brief form the type of heme biosynthesis pathway that can be predicted to operate in this organism based on its genome data, and any notable exceptions or observations. Hover over them in the spreadsheet to read detailed discretion of each code. All Variant codes are also listed below on this page (Under "Variants")

V. The representative set of 982 diverse eubacterial and archaeal genomes is included in this Subsystem. It accurately represents the immense diversity of ~12,000 prokaryotic organisms with sequenced genomes currently in the SEED database, and it is not skewed by an overabundance of genomes for a handful of microbial genera (medically or industrially important) such as Enterobacteriaceae, Staphylococci, Mycobacteria, etc.

VI. To limit the Spreadsheet to photosynthetic organisms only please use the right-most Column headings (ChlL or ChlN) and set it to "non-empty". This will reduce the Spreadsheet to show only the organisms capable of (bacterio)chlorophyll biosynthesis

VI. Further help in navigating the SEED database is available here -
SEED_Viewer_Tutorial
Glossary

These are the curators' notes on the SEED subsystem Heme Biosynthesis: protoporphyrin-, coproporphyrin- and siroheme-dependent pathways.